Organism: Arabidopsis thaliana
Source: AGRIS AtRegNet

Targets (1):
- PHB (AT2G34710), Homeobox-leucine zipper family protein / lipid-binding START domain-containing protein: direct, Taylor-Teeples et al. 2014, PMID 25533953

Regulon: SPL2 regulon
Regulator gene: AT5G43270, squamosa promoter binding protein-like 2
